Graphical summary of the signaling pathway that mediates fenofibrate (FF)-induced cytoprotection against cisplatin toxicity
Fenofibrate attenuates the cytotoxic effect of cisplatin on lung cancer cells by enhancing the antioxidant defense system in vitro. Mariko Kogami, et al. Oncol Lett. 2023 Jul;26(1). PMC10272955, F8

Graphical summary of the signaling pathway that mediates fenofibrate (FF)-induced cytoprotection against cisplatin toxicity. ↑, increase; ↓, decrease; PPAR-α, peroxisome proliferator-activated receptor-α; PPRE, peroxisome proliferator response element; AhR, aryl hydrocarbon receptor; XRE, xenobiotic response element; Nrf2, Nuclear factor erythroid 2-related factor 2; ARE, antioxidant response element; SOD2, superoxide dismutase 2; CAT, catalase; HO-1, Heme oxygenase-1; ROS, reactive oxygen species; Keap1, Kelch-like ECH-associated protein 1; β-TrCP, β-transduction repeat containing protein; Ub, ubiquitin

Possible Homo sapiens genes, matched automatically to the figure's text: AHR, SOD2, KEAP1
